Caption: A highly simplified summary of the pathways underlying the proangiogenic activity of nicotine in HRMECs. Nicotine binds to high-affinity α7-nAChRs on HRMECs to stimulate the production of MMP-2 and -9 and inhibit levels of TIMP-1 and -2. Both of these processes eventually promote retinal angiogenesis. Another signaling pathway induced by nicotine in HRMECs involves activation of phospholipase A2. Nicotine can also increase the recruitment of endothelial progenitor cells to stimulate neovascularization in the retina. The pathways which connect α7-nAChRs to these downstream signaling proteins are unknown, but they probably involve the secretion of growth factors like bFGF or VEGF in response to nicotine treatment. Taken together, α7-nAChR antagonists could be useful for attenuating the proangiogenic activity of nicotine in retinal endothelial cells.
Paper: The α7-nicotinic Acetylcholine Receptor and MMP-2/-9 Pathway Mediate the Proangiogenic Effect of Nicotine in Human Retinal Endothelial Cells. Aaron M. Dom, et al. Invest Ophthalmol Vis Sci. 2011 Jun;52(7):4428-4438. PMC3175965, F8
Pathway figure: Highly simplified summary of the pathways underlying the proangiogenic activity of nicotine in HRMECs
